MNXR134173: L-amino-acid oxidase

Reaction: L-valine + O2 + H2O = NH4(+) + H2O2 + 3-methyl-2-oxobutanoate
Mass and charge balanced.
Compounds:
- L-valine (MNXM199; chebi:57762), C5H11NO2, charge 0, SMILES CC(C)[C@H]([NH3+])C(=O)[O-]
- O2 (MNXM735438; chebi:15379), O2, charge 0, SMILES O=O
- H2O (WATER; mnx:WATER), H2O, charge 0, SMILES [H]O[H]
- NH4(+) (MNXM729302; chebi:28938), H4N, charge 1, SMILES [H][N+]([H])([H])[H]
- H2O2 (MNXM732620; chebi:16240), H2O2, charge 0, SMILES [H]OO[H]
- 3-methyl-2-oxobutanoate (MNXM732866; chebi:11851), C5H7O3, charge -1, SMILES CC(C)C(=O)C(=O)[O-]
EC numbers: 1.4.3.2 (L-amino-acid oxidase)

The same reaction in each source database:
- Rhea 61252: L-valine + O2 + H2O = 3-methyl-2-oxobutanoate + H2O2 + NH4(+)
- SABIO-RK 9988: H2O + L-Valine + O2 = NH3 + H2O2 + alpha-Ketovaline
